Reaction class: C1x-C2y:*-C2c:C5x+C7x-C5x+C7x
KEGG reaction class RC03579 (atom-type changes at the reaction centre, the different atoms and the matched atoms)

## Substrate-product pairs
(2E,4E)-2,4-Dihydroxy-4-[6-(4-hydroxyphenyl)-2,4-dioxodihydro-2H-pyran-3(4H)-ylidene]but-2-enoate / 5-(4-Hydroxyphenyl)-3-oxovalero-delta-lactone

## Reactions
(2E,4E)-2,4-Dihydroxy-4-[6-(4-hydroxyphenyl)-2,4-dioxodihydro-2H-pyran-3(4H)-ylidene]but-2-enoate + H2O <=> 5-(4-Hydroxyphenyl)-3-oxovalero-delta-lactone + Oxaloacetate (R13076)

## Pathways
Degradation of flavonoids (rn00946)

## Orthologs
naringenin degradation protein FdeJ (K26183)
